Chorismate biosynthesis in Petunia hybrida (Petunia)

Class: Metabolic intermediate biosynthesis

Sub-pathway: chorismate from D-erythrose 4-phosphate and phosphoenolpyruvate
Step 1 of 7: Phospho-2-dehydro-3-deoxyheptonate aldolase 1, chloroplastic, gene DAHP1, UniProt A0A067XH53, EC 2.5.1.54
  D-erythrose 4-phosphate + phosphoenolpyruvate + H2O = 7-phospho-2-dehydro-3-deoxy-D-arabino-heptonate + phosphate [RHEA:14717]
  Cofactors: Mn(2+)
  Location: Plastid, chloroplast
  Function: Involved in the production of volatile organic compounds (VOCs), including floral volatile benzenoids and phenylpropanoids (FVBP), in flowers of fragrant cultivars (e.g. cv. Mitchell and cv. V26), scent attracting pollinators (e.g. the night-active hawkmoth pollinator Manduca sexta) (PubMed:24815009). Catalyzes an aldol-like condensation reaction between phosphoenolpyruvate (PEP) and D-erythrose 4-phosphate (E4P) to generate 3-deoxy-D-arabino-heptulosonate 7-phosphate (DAH7P) and inorganic phosphate (By similarity).
  Evidence for the pathway: by similarity
Step 1 of 7: Phospho-2-dehydro-3-deoxyheptonate aldolase 2, chloroplastic, gene DAHP2, UniProt A0A067XGX8, EC 2.5.1.54
  D-erythrose 4-phosphate + phosphoenolpyruvate + H2O = 7-phospho-2-dehydro-3-deoxy-D-arabino-heptonate + phosphate [RHEA:14717]
  Cofactors: Mn(2+)
  Location: Plastid, chloroplast
  Function: Involved in the production of volatile organic compounds (VOCs) (PubMed:24815009). Catalyzes an aldol-like condensation reaction between phosphoenolpyruvate (PEP) and D-erythrose 4-phosphate (E4P) to generate 3-deoxy-D-arabino-heptulosonate 7-phosphate (DAH7P) and inorganic phosphate (By similarity).
  Evidence for the pathway: by similarity
Step 6 of 7: 3-phosphoshikimate 1-carboxyvinyltransferase, chloroplastic, gene EPSPS, UniProt P11043, EC 2.5.1.19
  3-phosphoshikimate + phosphoenolpyruvate => 5-O-(1-carboxyvinyl)-3-phosphoshikimate + phosphate [RHEA:21256] PMID:1939260
  Regulation: Competitively inhibited by glyphosate.
  Location: Plastid, chloroplast
  Evidence for the pathway: curator inference (PMID:1939260)
